Organism: Mus musculus
Source: PhosphoSitePlus regulatory sites

Modified sites with a known effect (3):
- Y307 phosphorylation: LQENPPNyFDTSQPR | function: molecular association, regulation | protein binding: Fyn (induced) | note: induces phosphorylation of Cav1 and inflammatory signaling in adipose tissue | PMID 23169819
- Y330 phosphorylation: EMHLPRAyMENKAFS | function: molecular association, regulation | protein binding: Fyn (induced) | note: induces phosphorylation of Cav1 and inflammatory signaling in adipose tissue | PMID 23169819
- Y383 phosphorylation: APFRSNVyQPTEMAV | function: molecular association, regulation; phosphorylation | process: signaling pathway regulation | protein binding: Fyn (induced) | note: induces phosphorylation of Caveolin1 and induces abundance of IKKE, and IKKE-NF-KB signaling ;  induces phosphorylation of Cav1 and inflammatory signaling in adipose tissue | PMID 23169819

Protein: Gprc5b (G protein-coupled receptor, family C, group 5, member B)
Protein type: GPCR, family 3; Membrane protein, integral; Membrane protein, multi-pass; Receptor, GPCR
UniProt: Q923Z0
